Toll-like recepter 4 signaling pathway modified from Wikipedia Commons
Mallory-Denk body pathogenesis revisited. Samuel W French, et al. World J Hepatol. 2010 Aug 27;2(8):295-301. PMC2999296, F2

Diagram of the Toll-like recepter 4 signaling pathway modified from Wikipedia Commons.

Text mining of the figure suggests these Homo sapiens genes: LBP, TLR4, CD14, TRAF6, IRAK1, TBK1, IRAK4, MYD88, TIRAP
